ATP5F1: innate immunity interactions
Curated in InnateDB. Organism: Homo sapiens.

- ADRB2 interacts with ATP5F1 (physical association). affinity chromatography technology, epithelial cell, embryonic kidney cell line, PMID 23798571
- ATP5F1 interacts with CDK2 (physical association). coimmunoprecipitation, embryonic stem cell line, PMID 21319273; affinity chromatography technology, PMID 21319273
- RNF2 interacts with ATP5F1 (physical association). anti bait coimmunoprecipitation, epithelial cell, prostate gland, PMID 24457600; affinity chromatography technology, PMID 24457600